Cgn (MGI:MGI:1927237)
Organism: Mus musculus
Type: Gene Ontology causal activity model

Annotated activities:
- Cgn has microtubule binding; occurs in epithelial cell [direct assay: PMID 24385485]
- Cgn acts causally upstream of or within bicellular tight junction assembly [mutant phenotype: PMID 24385485]
- Cgn acts causally upstream of or within epithelial cell morphogenesis [mutant phenotype: PMID 24385485]
- Cgn acts causally upstream of or within microtubule cytoskeleton organization [mutant phenotype: PMID 24385485]
- Cgn has protein binding; input Prkaa1 [physical interaction: PMID 24385485]
Other statements:
- Cgn (located in apical junction complex (part of epithelial cell; part of collecting duct)) [direct assay: PMID 15292197]
- Cgn (located in apical junction complex (part of epithelial cell; part of lung)) [direct assay: PMID 15292197]
- Cgn (located in apical junction complex (part of liver; part of epithelial cell)) [direct assay: PMID 15292197]
- Cgn (located in bicellular tight junction (part of duodenum)) [direct assay: PMID 22946046]
- Cgn (located in bicellular tight junction (part of large intestine crypt of lieberkuhn)) [direct assay: PMID 22946046]
- Cgn (located in bicellular tight junction (part of liver)) [direct assay: PMID 22946046]
- Cgn (located in bicellular tight junction (part of renal cortex)) [direct assay: PMID 22946046]
- Cgn (located in bicellular tight junction) [direct assay: PMID 24385485]